SPC34 (SGD:S000001745)
Organism: Saccharomyces cerevisiae S288C
Type: Gene Ontology causal activity model

Annotated activities:
- SPC34 acts in attachment of spindle microtubules to kinetochore [PMID 17620411]
- SPC34 acts in positive regulation of attachment of spindle microtubules to kinetochore [PMID 20479468]
- SPC34 acts in positive regulation of microtubule polymerization [PMID 15664196]
Other statements:
- SPC34 (contributes to microtubule binding) [PMID 16777964]
- SPC34 (contributes to microtubule plus-end binding) [PMID 20479465]
- SPC34 (part of DASH complex) [PMID 15640796]